Pathway figure: Hepatocyte-specific deletion of cellular repressor of E1A-stimulated genes 1 exacerbates alcohol-induced liver injury by activating stress kinases
Paper: Hepatocyte-specific deletion of cellular repressor of E1A-stimulated genes 1 exacerbates alcohol-induced liver injury by activating stress kinases. Miaomiao Wu, et al. Int J Biol Sci. 2022;18(4):1612-1626. PMC8898367, F8
Possible Homo sapiens genes, matched automatically to the figure's text: CREG1, MAP3K5, MAPK8, MAPK9, MAPK10, CRK, MAPK14, MAPK1, AIMP2, GRAP2, AHSA1, POLDIP2, MAPK11, MAPK12, MAPK13

Caption: Schematic representation of the role of the CREG1-ASK1-JNK/p38 axis in the pathogenesis of ALD. Hepatocyte-specific knockout of CREG1 aggravated ethanol-induced liver injury, apoptosis, steatosis and inflammation through the ASK1-JNK/p38 signalling pathway.
